Pathway figure: Adapted from []
Paper: A method to identify important dynamical states in boolean models of regulatory networks: application to regulation of stomata closure by ABA in A. thaliana. Cristhian A Bugs, et al. BMC Genomics. 2011;12(Suppl 4):S10-S10. PMC3287579, F1
Possible Homo sapiens genes, matched automatically to the figure's text: PEPC, PC, RAC1

Caption: Adapted from []. Molecules including protein, hormones and second messengers in signal transduction pathways during ABA response. Small black filled circles represent putative intermediary nodes mediating indirect regulatory interactions. Arrowheads represent activation, and short perpendicular bars indicate inhibition. Light blue lines denote interactions derived from species other than Arabidopsis; dashed light-blue lines denote inferred negative feedback loops on pHc and S1P. Nodes involved in the same metabolic pathway or protein complex are bordered by a gray box; only those arrows that point into or out of the box signify information flow (signal transduction). The variable elements of the wild network are marked with colored ellipses and those with same color are in the same boolean State. The nodes that are held in a fixed state are marked with uncolored ellipses.
